# CEP104
Organism: Homo sapiens

Complexes listed under this subunit:
CEP104 x2 [PDB; PDB:5lpi, PDB:5lph]